Transcription factor Nrf2 as a potential therapeutic target for COVID-19
Transcription factor Nrf2 as a potential therapeutic target for COVID-19. Yifan Wang, et al. Cell Stress Chaperones. 2023 Jan;28(1):11-20. PMC9685020, F3

Oxidative stress induced by viral infection has been shown to play a critical role in activating innate immunity through the NF-κB production of cytokines to defend against pathogenic microorganisms (Narayanan et al. ). NF-κB regulates inflammatory responses and cellular injury by inducing the expression of pro-inflammatory cytokines (IL-1, IL-6, TNF-α), COX-2, iNOS, and vascular adhesion molecules. Nrf2 can negatively control the NF-κB signaling pathway through multiple mechanisms, as well as inhibit oxidative stress-mediated NF-κB activation by reducing intracellular ROS levels (Cecchini and Cecchini ). On the other hand, lowers free CBP, a transcriptional coactivator of Nrf2, by competing with the CH1-KIX structural domain of CBP, and also increases p65 phosphorylation at Ser276, which hinders CBP binding to Nrf2 (Saha et al. ).
